WW domain-containing adapter protein with coiled-coil
KEGG ortholog K23884
Symbol: WAC

[Diseases]
- DeSanto-Shinawi syndrome (H02103)

[Functional classification]
- KEGG Orthology (KO) > Brite Hierarchies > Protein families: genetic information processing > Membrane trafficking
- Membrane trafficking > Autophagy > Other autophagy associated proteins > Others

[Genes in model organisms]
- Homo sapiens (human): WAC
- Mus musculus (house mouse): Wac
- Drosophila melanogaster (fruit fly): wcy
- Rattus norvegicus (rat): Wac
- Danio rerio (zebrafish): waca

[Cross-references]
- GO: 0000993

[References]
- McKnight NC et al. Genome-wide siRNA screen reveals amino acid starvation-induced autophagy requires SCOC and WAC. EMBO J 31:1931-46 (2012) doi:10.1038/emboj.2012.36
